RHEA:77863: (2S)-3-phenyl-2-[(E)-{[(2R,3S,4R,5R)-2,3,4,5-tetrahydroxyoxan-2-yl]methylidene}amino]propanoate + H2O + H(+) = 2-dehydro-D-glucose + L-phenylalanine

Left side:
- (2S)-3-phenyl-2-[(E)-{[(2R,3S,4R,5R)-2,3,4,5-tetrahydroxyoxan-2-yl]methylidene}amino]propanoate: CHEBI:228154; formula C15H18NO7, charge -1; SMILES O=C([O-])[C@H](Cc1ccccc1)/N=C/[C@@]1(O)OC[C@@H](O)[C@@H](O)[C@@H]1O
- H2O [water]: CHEBI:15377; formula H2O, charge 0; SMILES O
- H(+) [hydron]: CHEBI:15378; formula H, charge 1; SMILES [H+]
Right side:
- 2-dehydro-D-glucose [2-dehydro-D-glucopyranose]: CHEBI:16609; formula C6H10O6, charge 0; SMILES O=C1C(O)O[C@H](CO)[C@@H](O)[C@@H]1O
- L-phenylalanine [L-phenylalanine zwitterion]: CHEBI:58095; formula C9H11NO2, charge 0; SMILES [NH3+][C@@H](Cc1ccccc1)C(=O)[O-]
Reaction SMILES (left to right): O=C([O-])[C@H](CC1=CC=CC=C1)/N=C/[C@@]1(O)OC[C@@H](O)[C@@H](O)[C@@H]1O.[H]O[H].[H+]>>O=C1C(O)O[C@H](CO)[C@@H](O)[C@@H]1O.[NH3+][C@@H](CC1=CC=CC=C1)C(=O)[O-]
Status: approved, chemically balanced.
Comment: RHEA:77863 part of RHEA:77855 This reaction may occur spontaneously. Published in: Horiuchi, T., Kurokawa, T. and Saito, N. Purification and properties of fructosyl-amino acid oxidase from Corynebacterium sp. 2-4-1. Agr Biol Chem Tokyo 53 (1989) 103–110. DOI: 10.1080/00021369.1989.10869245
Specific form of: an (E)-{[(2R,3S,4R,5R)-2,3,4,5-tetrahydroxyoxan-2-yl]methylidene}amine + H2O + H(+) = an aliphatic amine + 2-dehydro-D-glucose (RHEA:77795)

Literature: PMID:14568004, PMID:12506967
